Efna1
Organism: Mus musculus
Protein name: Ephrin-A1

Ligands in cell-cell communication lists:
Epha1 (Ephrin type-A receptor 1): listed by ConnectomeDB2025; most lists have ligand and receptor the other way round; inferred from the human pair; PMID 22568954
Epha10 (Ephrin type-A receptor 10): listed by ConnectomeDB2025; inferred from the human pair; PMID 15777695
Epha2 (Ephrin type-A receptor 2): listed by ConnectomeDB2025; most lists have ligand and receptor the other way round; inferred from the human pair; PMID 15777695, 22568954
Epha3 (Ephrin type-A receptor 3): listed by ConnectomeDB2025; most lists have ligand and receptor the other way round; PMID 22568954
Epha4 (Ephrin type-A receptor 4): listed by ConnectomeDB2025; most lists have ligand and receptor the other way round; PMID 22568954
Epha5 (Ephrin type-A receptor 5): listed by ConnectomeDB2025; most lists have ligand and receptor the other way round; inferred from the human pair; PMID 22568954
Epha6 (Ephrin type-A receptor 6): listed by ConnectomeDB2025; most lists have ligand and receptor the other way round; PMID 22568954
Epha7 (Ephrin type-A receptor 7): listed by ConnectomeDB2025; most lists have ligand and receptor the other way round; PMID 22568954
Epha8 (Ephrin type-A receptor 8): listed by ConnectomeDB2025; most lists have ligand and receptor the other way round; PMID 22568954
Ephb2 (Ephrin type-B receptor 2): listed by ConnectomeDB2025; PMID 22568954